Pathway: pentose phosphate pathway
Organism: Caldicellulosiruptor saccharolyticus (strain ATCC 43494 / DSM 8903 / Tp8T 6331)

Class: Carbohydrate degradation

Sub-pathway: D-glyceraldehyde 3-phosphate and beta-D-fructose 6-phosphate from D-ribose 5-phosphate and D-xylulose 5-phosphate (non-oxidative stage)
Step 2 of 3: Transaldolase, gene tal (Csac_2036), UniProt A4XL36, EC 2.2.1.2
  D-sedoheptulose 7-phosphate + D-glyceraldehyde 3-phosphate = D-erythrose 4-phosphate + beta-D-fructose 6-phosphate [RHEA:17053]
  Location: Cytoplasm
  Function: Transaldolase involved in the non-oxidative phase in the pentose phosphate pathway. Catalyzes the reversible conversion of sedoheptulose-7-phosphate and D-glyceraldehyde 3-phosphate into erythrose-4-phosphate and beta-D-fructose 6-phosphate. Transaldolase is important for the balance of metabolites in the pentose-phosphate pathway.
  Evidence for the pathway: by sequence model
